SynGO synapse annotation of Tmem240
Organism: Mus musculus
Type: Gene Ontology causal activity model
Rationale: Figure 6e: TMEM240 was detected in PSD biochemical fractions prepared from mouse brain. Figure 6, 8: Double immunostaining of TMEM240 and synaptophysin in mouse (Fig.6) and human (Fig.8) brain sections. Figure 7: Transmission electron micrographs of TMEM240 immunogold staining of murine cerebellar sections demonstrated TMEM240 localization on the post-synaptic side of the Purkinje-cell membrane. Experimental description: M&M: "Experiments were performed on two-month-old male C57BL/6 mice (Charles River, Lyon, France)" "TMEM240 Antibody Specificity Competition studies performed in the anterior lobe verified the specificity of the TMEM240 antibodies (Figures S1 and S2 for the TMEM240 sc-245675 (Santa Cruz Biotechnology) and TMEM240/63-77 antibodies, respectively). Incubation of the TMEM240 antibodies with the respective immunogenic blocking peptide (Figures S1.b1-b2 and S2.b1-b2) or human recombinant protein (Figures S1.c1-c2 and S2.c1-c2) abolished the TMEM240 immunoreactivity observed when incubating thin sections with the TMEM240 antibodies alone (Figures S1.a1-a2 and S2.a1-a2). Incubation of the TMEM240 antibodies with a non-competitive BDNF peptide (Figures S1.d1-d2 and S2.d1-d2) or a non-respective immunogenic blocking peptide (Data not shown) did not abolish TMEM240 immunoreactivity."

Annotated activities:
1. activity of Tmem240 [PMID 32002801]
   occurs in: postsynaptic density membrane (part of cerebellar climbing fiber to Purkinje cell synapse) [PMID 32002801]
2. activity of Tmem240 [PMID 32002801]
   occurs in: postsynaptic density membrane (part of parallel fiber to Purkinje cell synapse) [PMID 32002801]

Gene products: Tmem240